A biochemical reaction

[Equation]
(+)-Sabinene + NADPH + H+ + Oxygen <=> (+)-cis-Sabinol + NADP+ + H2O

[Compounds]
  H2O (C00001, H2O)
  NADPH (C00005, C21H30N7O17P3)
  NADP+ (C00006, C21H29N7O17P3)
  Oxygen (C00007, O2)
  H+ (C00080, H)
  (+)-cis-Sabinol (C02213, C10H16O)
  (+)-Sabinene (C20230, C10H16)

[Substrate-product pairs]
  NADPH / NADP+ (RC00001)
  (+)-cis-Sabinol / (+)-Sabinene (RC00723)

Name of this reaction: (+)-sabinene,NADPH:oxygen oxidoreductase (3-hydroxylating)
KEGG reaction R09935

[Enzymes]
  (+)-sabinene 3-hydroxylase (EC 1.14.13.153)
